Caption: Regulations and outputs of the TOR signaling pathway in photosynthetic organisms: - TOR is a conduc TOR of nutritional and metabolic processes. Legend: The TOR (Target of Rapamycin) protein kinase is a central regulatory hub connecting various environmental and internal signals with the plant and algal metabolic and growth processes. This kinase is the heart of the evolutionary conserved TORC1 complex in which it interacts with LST8 (Lethal with Sec Thirteen protein 8) and RAPTOR (Regulatory-Associated Protein of TOR). The association of R2TP (Pontin/RuvBL1-Reptin/RuvBL2-Spaghetti/Tah1-Pih1), TTT (Tel2-Tti1-Tti2) complex and HSP90 chaperone allow the dimerization and stabilization of the TORC1 complex depending on ATP levels. Light and photosynthesis produce sugars, which, through the ETC (Electron Transport Chain), are known to stimulate TOR activity and to inhibit SnRK1 (Snf1-Related Kinase 1), the antagonist kinase of TOR. SnRK1 is activated by low energy and nutrient conditions and phosphorylates RAPTOR, inhibiting TOR activity. Phosphorus, sulfur, nitrogen and amino acids also stimulate TOR activity. In response to these signals, TOR acts on different targets like S6K (ribosomal protein S6 kinase), YAK1 (Yet another Kinase 1) or TAP46 (PP2A regulatory subunit TAP46) to regulate mRNA translation, nutritional and metabolic processes and in fine plant growth.
Paper: The Plant Target of Rapamycin: A Conduc TOR of Nutrition and Metabolism in Photosynthetic Organisms. Camille Ingargiola, et al. Genes (Basel). 2020 Nov;11(11):1285. PMC7694126, F1
Pathway figure: Regulations and outputs of the TOR signaling pathway in photosynthetic organisms: - TOR is a conduc TOR of nutritional and metabolic processes
